Krt17 (MGI:MGI:96691)
GO-CAM causal activity model. Organism: Mus musculus.

Annotated activities:
- Krt17 acts causally upstream of or within keratinization [genetic interaction: PMID 15601842]
- Krt17 acts causally upstream of or within morphogenesis of an epithelium [genetic interaction: PMID 15601842]
- Krt17 acts causally upstream of or within intermediate filament organization [genetic interaction: PMID 15601842]
Other statements:
- Krt17 (located in cell periphery (part of skin)) [direct assay: PMID 16682203]
- Krt17 (located in cytoplasm) [direct assay: PMID 24084074]